# Gsk3a (glycogen synthase kinase 3 alpha)

Organism: Mus musculus
Source: PhosphoSitePlus kinase-substrate dataset
Notation: residue and position, then seven residues on each side, with modifiable residues in lower case

Substrates (14):
- Il17ra (interleukin 17 receptor A): T779 EVVLEGCtPSEEEQR (in vitro, human kinase)
- Irs2 (insulin receptor substrate 2): S484 RPSSGSAsASGsPSD (in vitro, human kinase)
- Dnm2 (dynamin 2): S848 GIPPGVPsRRAPAAP (in vivo and in vitro, human kinase)
- Arhgap31 (Rho GTPase activating protein 31): T776 tPAPPPPtPLEEEPE (in vivo and in vitro, human kinase)
- Yaf2 (YY1 associated factor 2): S166 RGVsRsssPRGEAss (in vivo)
- Pi4k2a (phosphatidylinositol 4-kinase type 2 alpha): S5 ___MDETsPLVsPER (in vivo, human kinase); S47 AAAGsGPsPPCsPGH (in vivo, human kinase)
- Dcx (doublecortin): S327 StPKSKQsPIstPts (in vivo, human kinase)
- Cebpa (CCAAT/enhancer binding protein alpha): T222 HLQPGHPtPPPtPVP (in vivo and in vitro, human kinase); T226 GHPtPPPtPVPsPHA (in vivo and in vitro, human kinase)
- Tbx21 (T-box 21): S508 PsSGDSSsPAGAPsP (in vitro, human kinase)
- Ppara (peroxisome proliferator activated receptor alpha): S280 FHCCQCMsVETVTEL in Hormone_recep (in vivo)
- Dpysl2 (dihydropyrimidinase-like 2): T514 sVtPktVtPAssAkt (in vivo, human kinase)
- Pxn (paxillin): S126 sFPNKQksAEPsPtV in Paxillin (in vivo)
- Neurog2 (neurogenin 2): S231 SPYSCTLsPAsPGSD (in vitro, human kinase); S234 SCTLsPAsPGSDVDy (in vitro, human kinase); S231 SPYSCTLsPAsPGSD (in vivo); S234 SCTLsPAsPGSDVDy (in vivo)
- Cblb (Cbl proto-oncogene b): S476 KCTDRQNsPVtsPGs (in vivo); S480 RQNsPVtsPGssPLA (in vivo)
